Pathway: peptidoglycan recycling
Organism: Shewanella frigidimarina (strain NCIMB 400)

Class: Cell wall biogenesis

Member: Anhydro-N-acetylmuramic acid kinase, gene anmK (Sfri_2973), UniProt Q07YV2, EC 2.7.1.170
  1,6-anhydro-N-acetyl-beta-muramate + ATP + H2O = N-acetyl-D-muramate 6-phosphate + ADP + H(+) [RHEA:24952]
  Function: Catalyzes the specific phosphorylation of 1,6-anhydro-N-acetylmuramic acid (anhMurNAc) with the simultaneous cleavage of the 1,6-anhydro ring, generating MurNAc-6-P. Is required for the utilization of anhMurNAc either imported from the medium or derived from its own cell wall murein, and thus plays a role in cell wall recycling.
  Evidence for the pathway: by sequence model
Member: Beta-hexosaminidase, gene nagZ (Sfri_2401), UniProt Q080R9, EC 3.2.1.52
  Hydrolysis of terminal non-reducing N-acetyl-D-hexosamine residues in N-acetyl-beta-D-hexosaminides.
  Location: Cytoplasm
  Function: Plays a role in peptidoglycan recycling by cleaving the terminal beta-1,4-linked N-acetylglucosamine (GlcNAc) from peptide-linked peptidoglycan fragments, giving rise to free GlcNAc, anhydro-N-acetylmuramic acid and anhydro-N-acetylmuramic acid-linked peptides.
  Evidence for the pathway: by sequence model
